EC 1.15.1.1: superoxide dismutase (BRENDA) (part 8 of 36)
Reaction: 2 superoxide + 2 H+ = O2 + H2O2

Metals and ions (continued):
- Cu2+ (a Cu,Zn-SOD); Bombyx mori, Hyphantria cunea, Thermoascus aurantiacus, Mus musculus, Scedosporium apiospermum, Aspergillus niger [Yamamoto 2007, Shijin 2007, Trubiani 2007, Lima 2007, Dolashki 2008]
- Cu2+ (a Cu,Zn-superoxide dismutase); Gallus gallus, Leptopilina boulardi, Leptopilina heterotoma [Wawrzykowski 2011, Colinet 2011]
- Cu2+ (a Cu,Zn-superoxide dismutase, residues H46, H48, H63, and H119 are involved in Cu2+ binding); Meretrix meretrix [Gao 2012]
- Cu2+ (a Cu,ZnSOD); Burkholderia cenocepacia, Rattus norvegicus, Haliotis diversicolor supertexta [Keith 2007, Smyth 2007, Zhang 2008]
- Cu2+ (a Cu,ZnSOD with 1.07 Cu2+ per enzyme subunit, binding structure, position of Cu2+ in the Zn2+-deficient enzyme A chain active site, overview, physiologic function in Cu,Zn-SOD, overview); Homo sapiens [Roberts 2007]
- Cu2+ (a Cu-Zn-SOD); Debaryomyces hansenii [Zeinali 2015]
- Cu2+ (a Cu-ZnSOD); Mus musculus [Lukas 2014]
- Cu2+ (a Cu/Zn SOD); Sardinella aurita, Piper betle [Ben Khaled 2014, Liu 2015]
- Cu2+ (a Cu/Zn SOD, 0.83 ng atom Cu per mg protein); Withania somnifera [Madanala 2011]
- Cu2+ (a Cu/Zn-SOD); Homo sapiens, Mytilus edulis, Crassostrea gigas, Bruguiera gymnorhiza, Haliotis discus discus, Sparus aurata, Schwanniomyces vanrijiae var. vanrijiae, Lampanyctus crocodilus, Xiphias gladius, Sonneratia alba [Rasheed 2014, Zeinali 2015, Yang 2015]
- Cu2+ (a Cu/Zn-SOD, conserved amino acids required for binding copper and zinc); Pinctada fucata [Zeinali 2015]
- Cu2+ (a Cu/Zn-SOD, the enzyme contains 1.54 mg/l copper atoms, and 0.239 mol Cu2+ per mol of enzyme); Jatropha curcas [Chao 2013]
- Cu2+ (a Cu/Zn-SOD. The isolated enzyme has 30% of its copper in the reduced state); Prionace glauca [Zeinali 2015]
- Cu2+ (a Cu/ZnSOD); Deschampsia antarctica, Aspergillus glaucus, Avicennia marina [Rojas-Contreras 2015, Abrashev 2016, Zeinali 2017]
- Cu2+ (a Cu/ZnSOD, highly conserved amino acid residues are involved in Cu/Zn binding); Amaranthus hypochondriacus [Montero-Moran 2015]
- Cu2+ (a Cu/ZnSOD, the enzyme sequence harbors two Cu/ZnSOD signatures and seven metal liganding residues); Oplegnathus fasciatus [Umasuthan 2014]
- Cu2+ (a CuZn-SOD); Homo sapiens, Cenchrus americanus [Broeyer 2008, Mahanty 2012]
- Cu2+ (a CuZn-superoxide dismutase); Thermochaetoides thermophila, Homo sapiens, Sus scrofa, Gallus gallus, Rattus norvegicus, Spirometra erinaceieuropaei, Coxiella burnetii [Wakadkar 2010, Gazdag 2010, Wu 2010, Zhang 2011, Wawrzykowski 2011, Inarrea 2011, Li 2010b, Brennan 2015]
- Cu2+ (a CuZn-superoxide dismutase, the prosthetic copper and zinc are essential component of CuZn-SODs, 1.80-1.84 Cu2+ per enzyme dimer); Pisum sativum [Tuteja 2015]
- Cu2+ (a CuZnSOD, Cherax quadricarinatus ecCuZnSOD contains a Cu signature from 59 to 69 (GFHVHEKGDLG), and four Cu binding sites (His 61,63, 78, and 137)); Cherax quadricarinatus [Gu 2014]
- Cu2+ (activates); Triticum aestivum, Pseudoalteromonas sp. ANT506 [Asthir 2011, Wang 2016b]
- Cu2+ (activates by 16% at 10 mM); Thermus thermophilus [Liu 2011]
- Cu2+ (activates slightly at 0.5-1.0 mM); Stemona tuberosa [Niyomploy 2013]
- Cu2+ (activates the enzyme at 1 mM); Rhodotorula mucilaginosa [Kan 2017]
- Cu2+ (an intracellular Cu-Zn superoxide dismutase. The enzyme amino acid sequence contains several highly conserved motifs including Cu/Zn ions binding sites, i.e. His46, His48, His63, and His120 for Cu2+ binding); Cristaria plicata [Xu 2010]
- Cu2+ (extracellular EC-SOD with Cu,Zn-SOD activity); Homo sapiens [He 2002]
- Cu2+ (heart: 1.64 mol of Cu per mol of enzyme, erythrocyte: 1.84 mol of Cu per mol of enzyme); Bos taurus [Keele 1971]
- Cu2+ (isozyme Cu/Zn-SOD); Humicola lutea, Rattus norvegicus [Krumova 2008, Secondo 2008]
- Cu2+ (isozyme Cu/Zn-SOD, the highly conserved histidine residues H47, H49, H64, H72, H81, and H121 are involved in the interaction with the metallic cofactors, which are essential for activity and folding in all the Sod1 enzymes, D84 is also involve in Cu2+ binding); Kluyveromyces marxianus [Raimondi 2008]
- Cu2+ (mitochondrial cyanide-sensitive enzyme); Neurospora crassa [Henry 1980]
- Cu2+ (no copper); Streptococcus mutans [Vance 1972]
- Cu2+ (required, enzyme-bound); Homo sapiens [Shrestha 2016]
- Cu2+ (the concentration of enzyme bound Cu2+ is 1.63 mg/l, the enzyme catalyzes the disproportionation of superoxide via its Cu ion redox cycle [Cu-(II)/Cu(I)], replacement of natural cofactor Cu2+ by isotopically enriched 65Cu, method, overview); Bos taurus [Deitrich 2007]
- Cu2+ (the residues His47, His49, His64, His72, His81, and Asp121 are involved in metal binding); Talaromyces marneffei [Thirach 2007]
- Cu2+ a Cu/Zn-superoxide dismutase; Pinctada fucata [Anju 2013]
- Cu2+ a CuZn-superoxide dismutase; Beauveria bassiana [Xie 2010]
- Fe; Cryptosporidium parvum [Kang 2008]
- Fe (cognate metal ions Mn, Fe, and Co can effectively occupy the metal site of superoxide dismutase, respectively. MnSOD exhibits the highest SOD activity of 8600 U/mg, while Fe-sub-MnSOD shows only 800 U/mg, and Co-sub-MnSOD does not have any detectable activity. Thermodynamic stability decreases in the order Co-sub-MnSOD, MnSOD, Fe-sub-MnSOD); Clostridioides difficile [Li 2014]
- Fe (the recombinant SOD binds either Fe or Mn as a metal co-factor, with a consistent preference for Fe accommodation. But differently from the significant preference for Fe displays by the enzyme in the binding reaction, its Mn-form is 71fold more active compared to the Fe-form); Streptococcus mutans [De Vendittis 2010]
- Fe2+; Pseudoalteromonas haloplanktis [Merlino 2008]
- Fe2+ (Fe-SOD); Glycine max, Arabidopsis thaliana, Pseudomonas putida, Rhodobacter capsulatus, Nostoc sp. PCC 7120 = FACHB-418, Nicotiana plumbaginifolia [Wang 2016a]
- Fe2+ (Fe-SOD contains 1 Fe2+ per subunit); Helicobacter pylori [Esposito 2008]
- Fe2+ (Fe-SOD, 0.41 atom of Fe per SOD subunit); Jatropha curcas [Ou-Yang 2013]
- Fe2+ (Fe-type SOD); Saccharolobus solfataricus [Gogliettino 2004, De Vendittis 2001]
- Fe2+ (Fe-type SOD, helices alpha1 and alpha2 contribute one metal ligand each, i.e. His33 and His84, binding structure, the iron is ligated by Nepsilon2 of His33, His84 and His174, by Odelta1 of Asp170, and a solvent molecule forming a distorted trigonal bipyramidal coordination sphere, overview); Saccharolobus solfataricus [Ursby 1999]
- Fe2+ (Fe/Mn-type SOD); Saccharolobus solfataricus [Yamano 1999a]
- Fe2+ (Fe/Mn-type SOD, the Fe-type enzyme contains Gln85); Sulfolobus acidocaldarius [Klenk 1993]
- Fe2+ (FeSOD isozymes); Fritillaria meleagris [Jevremovic 2010]
- Fe2+ (a Fe,Mn-SOD, the purified enzyme contains 1.1 g-atom of Fe per mol enzyme); Methylobacillus sp. [Seo 2007]
- Fe2+ (a Fe-SOD); Rhodothermus sp., Burkholderia pseudomallei, Sonneratia alba, Leishmania amazonensis, Leishmania peruviana, Lingulodinium polyedra, Nodularia sp. (in: Bacteria), Ulva linza [Wang 2008, Cho 2012, Wang 2013, Longoni 2014, Zeinali 2015]
- Fe2+ (a Fe-SOD, all iron-binding sites (His 27, His 80, Asp 164 and His 168) of SaFe-SOD are conserved); Sonneratia alba [Zeinali 2015]
- Fe2+ (a Fe-SOD, the dimeric enzyme contains one iron atom/subunit); Photobacterium leiognathi [Zeinali 2015]
- Fe2+ (a Fe-SOD, the enzyme is able to bind various bivalent metals in the active site); Acidilobus saccharovorans [Slutskaya 2012]
- Fe2+ (a Fe/Mn-SOD); Pseudoalteromonas sp. ANT506 [Wang 2016b]
- Fe2+ (a Mn-Fe-SOD); Yersinia enterocolitica [Dhar 2013]
- Fe2+ (a cambialistic Fe/Mn-superoxide dismutase, 0.56 g-atom per mol of enzyme); Mycobacterium sp. [Nam 2011]
- Fe2+ (a cambialistic Mn/Fe-SOD); Thermus filiformis [Mandelli 2013]
- Fe2+ (activates slightly by 10% at 5 mM); Stemona tuberosa [Niyomploy 2014]
- Fe2+ (activates the enzyme); Stemona tuberosa [Niyomploy 2013]
- Fe2+ (all isozymes in the organism are FeSODs); Crypthecodinium cohnii [Dufernez 2008]
- Fe2+ (bound by His33, His84, His174, and Asp170, coordination in the active site, overview); Sulfolobus acidocaldarius [Knapp 1999]
- Fe2+ (iron-SOD variant); Pseudomonas aeruginosa [Iiyama 2007]
- Fe2+ (native enzyme from aerobically-grown cells grown in standard medium contains 0.55 mol Fe2+ per mol of subunit. Native enzyme from aerobically-grown cells grown in medium supplemented with manganese contains less than 0.01 mol Fe2+ per mol of subunit. Native enzyme from aerobically-grown cells grown in medium supplemented with iron contains 0.01 mol Fe2+ per mol of subunit. Native enzyme from anaerobically-grown cells grown in standard medium contains 0.43 mol Fe2+ per mol of subunit. Recombinant apo-enzyme contains less than 0.01 mol Fe2+ per mol of subunit. Mn2+-reconstituted recombinant enzyme contains less than 0.01 mol Fe2+ per mol of subunit. Fe2+-reconstituted recombinant enzyme contains 0.76 mol Mn2+ per mol of subunit. The recombinant protein has little activity due to the lack of metal incorporation. Reconstitution of the enzyme by heat treatment with either Mn2+ or Fe2+ yields a highly active protein); Pyrobaculum calidifontis [Amo 2003]
- Fe2+ (presence of 0.25 Fe atom and 0.01 Mn atom per monomer of protein); Acidilobus saccharovorans [Slutskaya 2012]
- Fe2+ (required, a Fe-SOD); Rhodotorula mucilaginosa [Kan 2017]
- Fe2+ (the Fe ion can stably substitute the native cofactor Mn ion); Clostridioides difficile [Li 2014]
- Fe2+ (the SOD is active with Fe2+ and Mn2+, Fe2+ activates 6fold, binding structure, overview); Aeropyrum pernix [Nakamura 2011]
- Fe2+ (the enzyme contains both Mn and Fe. It is cambialistic, i.e. active with either Fe2+ or Mn2+. The specific activities were 906 U/mg with Mn2+ and 175 U/mg with Fe2+); Aeropyrum pernix [Yamano 1999b]
- Fe2+ (the enzyme is active with either Fe(II) or Mn(II) as a cofactor. The recombinant enzyme is produced in Escherichia coli expressed as an apoprotein. This apoprotein shows no SOD activity. The recombinant is activated with Fe(NH4)2(SO4)2 and MnSO4 salts at elevated temperature. The Fe-reconstituted enzyme contains 0.79 atom of iron per subunit); Aeropyrum pernix [Lee 2011]
- Fe2+ (the enzyme is an iron SOD with 0.9 Fe/subunit); Panax ginseng [Li 2010a]
- Fe2+ (the homodimeric enzyme contains 0.7 atom of iron per subunit); Saccharolobus solfataricus [Dello Russo 1997]
- Fe2+ (the purified apoprotein can be reconstituted with either Mn2+ or Fe2+ by heating the protein with the appropriate metal salt at 95°C. Both Mn- and Fe-reconstituted enzyme exhibits superoxide dismutase activity, with the Mn-containing enzyme having the higher activity); Pyrobaculum aerophilum [Whittaker 2000]
- Fe2+ a Fe/MnSOD; Aeropyrum pernix [Li 2017]
- Fe2+ recombinant mutant H29A and H171A specificity; Thermus thermophilus [Li 2016c]
- Fe3+ (activates the enzyme at 1 mM); Rhodotorula mucilaginosa [Kan 2017]
- Iron; Paracoccus denitrificans, Photobacterium leiognathi, Caulobacter vibrioides, Methanobacterium bryantii, Escherichia coli, Klebsiella aerogenes, Methanothermobacter thermautotrophicus, Photobacterium damselae subsp. piscicida, Megalodesulfovibrio gigas, Perkinsus marinus, Deinococcus radiophilus, Conticribra weissflogii, Neospora caninum, Vigna unguiculata [Beyer 1991, Cass 1985, Kim 1991, Takao 1991, Kirby 1981, Barnes 1999, Dos Santos 2000, Ahmed 2003, Yun 2004, Ken 2005a, Cho 2004, Moran 2003, Munoz 2005]
- Iron (0.24 mol Fe2+ per mol of subunit); Sinorhizobium meliloti [Santos 1999]

References:
[Keele 1971] Keele, B.B.; McCord, J.M.; Fridovich, I. Further characterization of bovine superoxide dismutase and its isolation from bovine heart (1971), J. Biol. Chem., 246, 2875-2880.
[Vance 1972] Vance, P.G.; Keele, B.B.; Rajagopalan, K.V. Superoxide dismutase from Streptococcus mutans. Isolation and characterization of two forms of the enzyme (1972), J. Biol. Chem., 247, 4782-4786.
[Beyer 1991] Beyer, W.; Imlay, J.; Fridovich, I. SODs: varieties and distributions. X-ray crystallography of Mn-SODs and Fe-SODs (1991), Prog. Nucleic Acid Res. Mol. Biol., 40, 221-253.
[Cass 1985] Cass, A.E.G. Superoxide dismutases (1985), Top. Mol. Struct. Biol., 6, 121-156.
[Kim 1991] Kim, S.W.; Lee, S.O.; Lee, T.H. Purification and characterization of superoxide dismutase from Aerobacter aerogenes (1991), Agric. Biol. Chem., 55, 101-108.
[Takao 1991] Takao, M.; Yasui, A.; Oikawa, A. Unique characteristics of superoxide dismutase of a strictly anaerobic archaebacterium Methanobacterium thermoautotrophicum (1991), J. Biol. Chem., 266, 14151-14154.
[Henry 1980] Henry, L.E.A.; Cammack, R.; Schwitzguebel, J.P.; Palmer, J.M.; Hall, D.O. Intracellular localization, isolation and characterization of two distinct varieties of superoxide dismutase from Neurospora crassa (1980), Biochem. J., 187, 321-328.
[Kirby 1981] Kirby, T.W.; Lancaster, J.R.; Fridovich, I. Isolation and characterization of the iron-containing superoxide dismutase of Methanobacterium bryantii (1981), Arch. Biochem. Biophys., 210, 140-148.
[Barnes 1999] Barnes, A.C.; Balebona, M.C.; Horne, M.T.; Ellis, A.E. Superoxide dismutase and catalase in Photobacterium damselae subsp. piscicida and their roles in resistance to reactive oxygen species (1999), Microbiology, 145, 483-494.
[He 2002] He, H.J.; Yuan, Q.S.; Yang, G.Z.; Wu, X.F. High-level expression of human extracellular superoxide dismutase in Escherichia coli and insect cells (2002), Protein Expr. Purif., 24, 13-17.
[Dos Santos 2000] Dos Santos, W.G.; Pacheco, I.; Liu, M.Y.; Teixeira, M.; Xavier, A.V.; LeGall, J. Purification and characterization of an iron superoxide dismutase and a catalase from the sulfate-reducing bacterium Desulfovibrio gigas (2000), J. Bacteriol., 182, 796-804.
[Santos 1999] Santos, R.; Bocquet, S.; Puppo, A.; Touati, D. Characterization of an atypical superoxide dismutase from Sinorhizobium meliloti (1999), J. Bacteriol., 181, 4509-4516.
[Ahmed 2003] Ahmed, H.; Schott, E.J.; Gauthier, J.D.; Vasta, G.R. Superoxide dismutases from the oyster parasite Perkinsus marinus: purification, biochemical characterization, and development of a plate microassay for activity (2003), Anal. Biochem., 318, 132-141.
[Yun 2004] Yun, Y.S.; Lee, Y.N. Purification and some properties of superoxide dismutase from Deinococcus radiophilus, the UV-resistant bacterium (2004), Extremophiles, 8, 237-242.
[Ken 2005a] Ken, C.F.; Hsiung, T.M.; Huang, Z.X.; Juang, R.H.; Lin, C.T. Characterization of Fe/Mn-superoxide dismutase from diatom Thallassiosira weissflogii: cloning, expression, and property (2005), J. Agric. Food Chem., 53, 1470-1474.
[Cho 2004] Cho, M.H.; Na, B.K.; Song, K.J.; Cho, J.H.; Kang, S.W.; Lee, K.H.; Song, C.Y.; Kim, T.S. Cloning, expression, and characterization of iron-containing superoxide dismutase from Neospora caninum (2004), J. Parasitol., 90, 278-285.
[Moran 2003] Moran, J.F.; James, E.K.; Rubio, M.C.; Sarath, G.; Klucas, R.V.; Becana, M. Functional characterization and expression of a cytosolic iron-superoxide dismutase from cowpea root nodules (2003), Plant Physiol., 133, 773-782.
[Munoz 2005] Munoz, I.G.; Moran, J.F.; Becana, M.; Montoya, G. The crystal structure of an eukaryotic iron superoxide dismutase suggests intersubunit cooperation during catalysis (2005), Protein Sci., 14, 387-394.
[Keith 2007] Keith, K.E.; Valvano, M.A. Characterization of SodC, a periplasmic superoxide dismutase from Burkholderia cenocepacia (2007), Infect. Immun., 75, 2451-2460.
[Iiyama 2007] Iiyama, K.; Chieda, Y.; Lee, J.M.; Kusakabe, T.; Yasunaga-Aoki, C.; Shimizu, S. Effect of superoxide dismutase gene inactivation on virulence of Pseudomonas aeruginosa PAO1 toward the silkworm, Bombyx mori (2007), Appl. Environ. Microbiol., 73, 1569-1575.
[Gogliettino 2004] Gogliettino, M.A.; Tanfani, F.; Scire, A.; Ursby, T.; Adinolfi, B.S.; Cacciamani, T.; De Vendittis, E. The role of Tyr41 and His155 in the functional properties of superoxide dismutase from the archaeon Sulfolobus solfataricus (2004), Biochemistry, 43, 2199-2208.
[Klenk 1993] Klenk, H.P.; Schleper, C.; Schwass, V.; Brudler, R. Nucleotide sequence, transcription and phylogeny of the gene encoding the superoxide dismutase of Sulfolobus acidocaldarius (1993), Biochim. Biophys. Acta, 1174, 95-98.
[Dello Russo 1997] Dello Russo, A.; Rullo, R.; Nitti, G.; Masullo, M.; Bocchini, V. Iron superoxide dismutase from the archaeon Sulfolobus solfataricus: average hydrophobicity and amino acid weight are involved in the adaptation of proteins to extreme environments (1997), Biochim. Biophys. Acta, 1343, 23-30.
[De Vendittis 2001] De Vendittis, E.; Ursby, T.; Rullo, R.; Gogliettino, M.A.; Masullo, M.; Bocchini, V. Phenylmethanesulfonyl fluoride inactivates an archaeal superoxide dismutase by chemical modification of a specific tyrosine residue. Cloning, sequencing and expression of the gene coding for Sulfolobus solfataricus superoxide dismutase (2001), Eur. J. Biochem., 268, 1794-1801.
[Yamano 1999a] Yamano, S.; Maruyama, T. An azide-insensitive superoxide dismutase from a hyperthermophilic archaeon, Sulfolobus solfataricus (1999), J. Biochem., 125, 186-193.
[Knapp 1999] Knapp, S.; Kardinahl, S.; Hellgren, N.; Tibbelin, G.; Schäfer, G.; Ladenstein, R. Refined crystal structure of a superoxide dismutase from the hyperthermophilic archaeon Sulfolobus acidocaldarius at 2.2 A resolution. (1999), J. Mol. Biol., 285, 689-702.
[Ursby 1999] Ursby, T.; Adinolfi, B.S.; Al-Karadaghi, S.; De Vendittis, E.; Bocchini, V. Iron superoxide dismutase from the archaeon Sulfolobus solfataricus: analysis of structure and thermostability (1999), J. Mol. Biol., 286, 189-205.
[Deitrich 2007] Deitrich, C.L.; Raab, A.; Pioselli, B.; Thomas-Oates, J.E.; Feldmann, J. Chemical preparation of an isotopically enriched superoxide dismutase and its characterization as a standard for species-specific isotope dilution analysis (2007), Anal. Chem., 79, 8381-8390.
[Yamamoto 2007] Yamamoto, K.; Kimura, M.; Aso, Y.; Banno, Y.; Koga, K. Characterization of superoxide dismutase from the fall webworm, Hyphantria cunea: comparison of its properties to superoxide dismutase from the silkworm Bombyx mori (2007), Appl. Entomol. Zool., 42, 465-472.
[Raimondi 2008] Raimondi, S.; Uccelletti, D.; Matteuzzi, D.; Pagnoni, U.M.; Rossi, M.; Palleschi, C. Characterization of the superoxide dismutase SOD1 gene of Kluyveromyces marxianus L3 and improved production of SOD activity (2008), Appl. Microbiol. Biotechnol., 77, 1269-1277.
[Krumova 2008] Krumova, E.; Dolashki, A.; Pashova, S.; Dolashka-Angelova, P.; Stevanovic, S.; Hristova, R.; Stefanova, L.; Voelter, W.; Angelova, M. Unusual location and characterization of Cu/Zn-containing superoxide dismutase from filamentous fungus Humicola lutea (2008), Arch. Microbiol., 189, 121-130.
[Secondo 2008] Secondo, A.; De Mizio, M.; Zirpoli, L.; Santillo, M.; Mondola, P. The Cu-Zn superoxide dismutase (SOD1) inhibits ERK phosphorylation by muscarinic receptor modulation in rat pituitary GH3 cells (2008), Biochem. Biophys. Res. Commun., 376, 143-147.
[Esposito 2008] Esposito, L.; Seydel, A.; Aiello, R.; Sorrentino, G.; Cendron, L.; Zanotti, G.; Zagari, A. The crystal structure of the superoxide dismutase from Helicobacter pylori reveals a structured C-terminal extension (2008), Biochim. Biophys. Acta, 1784, 1601-1606.
[Shijin 2007] Shijin, E.; Guo, F.; Liu, S.; Chen, J.; Wang, Y.; Li, D. Purification, characterization, and molecular cloning of a thermostable superoxide dismutase from Thermoascus aurantiacus (2007), Biosci. Biotechnol. Biochem., 71, 1090-1093.
[Broeyer 2008] Broeyer, F.J.; van Aken, B.E.; Suzuki, J.; Kemme, M.J.; Schoemaker, H.C.; Cohen, A.F.; Mizushima, Y.; Burggraaf, J. The pharmacokinetics and effects of a long-acting preparation of superoxide dismutase (PC-SOD) in man (2008), Br. J. Clin. Pharmacol., 65, 22-29.
[Trubiani 2007] Trubiani, G.; Al Chawaf, A.; Belsham, D.D.; Barsyte-Lovejoy, D.; Lovejoy, D.A. Teneurin carboxy (C)-terminal associated peptide-1 inhibits alkalosis-associated necrotic neuronal death by stimulating superoxide dismutase and catalase activity in immortalized mouse hypothalamic cells (2007), Brain Res., 1176, 27-36.
[Smyth 2007] Smyth, R.; Munday, M.R.; York, M.J.; Clarke, C.J.; Dare, T.; Turton, J.A. Comprehensive characterization of serum clinical chemistry parameters and the identification of urinary superoxide dismutase in a carbon tetrachloride-induced model of hepatic fibrosis in the female Hanover Wistar rat (2007), Int. J. Exp. Pathol., 88, 361-376.
[Wang 2008] Wang, X.; Yang, H.; Ruan, L.; Liu, X.; Li, F.; Xu, X. Cloning and characterization of a thermostable superoxide dismutase from the thermophilic bacterium Rhodothermus sp. XMH10 (2008), J. Ind. Microbiol. Biotechnol., 35, 133-139.
[Roberts 2007] Roberts, B.R.; Tainer, J.A.; Getzoff, E.D.; Malencik, D.A.; Anderson, S.R.; Bomben, V.C.; Meyers, K.R.; Karplus, P.A.; Beckman, J.S. Structural characterization of zinc-deficient human superoxide dismutase and implications for ALS (2007), J. Mol. Biol., 373, 877-890.
[Thirach 2007] Thirach, S.; Cooper, C.R.; Vanittanakom, P.; Vanittanakom, N. The copper, zinc superoxide dismutase gene of Penicillium marneffei: cloning, characterization, and differential expression during phase transition and macrophage infection (2007), Med. Mycol., 45, 409-417.
[Lima 2007] Lima, O.C.; Larcher, G.; Vandeputte, P.; Lebouil, A.; Chabasse, D.; Simoneau, P.; Bouchara, J.P. Molecular cloning and biochemical characterization of a Cu,Zn-superoxide dismutase from Scedosporium apiospermum (2007), Microbes Infect., 9, 558-565.
[Zhang 2008] Zhang, K.; Wang, G.; Zou, Z.; Jia, X.; Wang, S.; Lin, P.; Chen, Y.; Zhang, Z.; Wang, Y. Cloning, characterization and TBT exposure response of CuZn superoxide dismutase from Haliotis diversicolor supertexta (2008), Mol. Biol. Rep., 36, 583-594.
[Seo 2007] Seo, S.N.; Lee, J.H.; Kim, Y.M. Characterization of an iron- and manganese-containing superoxide dismutase from Methylobacillus sp. strain SK1 DSM 8269 (2007), Mol. Cells, 23, 370-378.
[Dufernez 2008] Dufernez, F.; Derelle, E.; Noel, C.; Sanciu, G.; Mantini, C.; Dive, D.; Soyer-Gobillard, M.O.; Capron, M.; Pierce, R.J.; Wintjens, R.; Guillebault, D.; Viscogliosi, E. Molecular characterization of iron-containing superoxide dismutases in the heterotrophic dinoflagellate Crypthecodinium cohnii (2008), Protist, 159, 223-238.
[Dolashki 2008] Dolashki, A.; Abrashev, R.; Stevanovic, S.; Stefanova, L.; Ali, S.A.; Velkova, L.; Hristova, R.; Angelova, M.; Voelter, W.; Devreese, B.; Van Beeumen, J.; Dolashka-Angelova, P. Biochemical properties of Cu/Zn-superoxide dismutase from fungal strain Aspergillus niger 26 (2008), Spectrochim. Acta A. Mol. Biomol. Spectrosc., 71, 975-983.
[Kang 2008] Kang, J.M.; Cheun, H.I.; Kim, J.; Moon, S.U.; Park, S.J.; Kim, T.S.; Sohn, W.M.; Na, B.K. Identification and characterization of a mitochondrial iron-superoxide dismutase of Cryptosporidium parvum (2008), Parasitol. Res., 103, 787-795.
[Merlino 2008] Merlino, A.; Russo Krauss, I.; Castellano, I.; De Vendittis, E.; Vergara, A.; Sica, F. Crystallization and preliminary X-ray diffraction studies of a psychrophilic iron superoxide dismutase from Pseudoalteromonas haloplanktis (2008), Protein Pept. Lett., 15, 415-418.
[Wakadkar 2010] Wakadkar, S.; Zhang, L.Q.; Li, D.C.; Haikarainen, T.; Dhavala, P.; Papageorgiou, A.C. Expression, purification and crystallization of Chaetomium thermophilum Cu,Zn superoxide dismutase (2010), Acta Crystallogr. Sect. F, 66, 1089-1092.
[Gazdag 2010] Gazdag, E.M.; Cirstea, I.C.; Breitling, R.; Lukes, J.; Blankenfeldt, W.; Alexandrov, K. Purification and crystallization of human Cu/Zn superoxide dismutase recombinantly produced in the protozoan Leishmania tarentolae (2010), Acta Crystallogr. Sect. F, 66, 871-877.
[Jevremovic 2010] Jevremovic, S.; Petric, M.; Zivkovic, S.; Trifunovic, M.; Subotic, A. Superoxide dismutase activity and isoenzyme profiles in bulbs of snakes head fritillary in response to cold treatment (2010), Arch. Biol. Sci., 62, 553-558.
[Li 2010a] Li, H.Y.; Zhao, Y.; Cao, Y.; Wang, W.N.; Zhao, D.Q. Purification and characterization of a superoxide dismutase from Panax ginseng (2010), Biomed. Chromatogr., 24, 1203-1207.
[Wu 2010] Wu, J.R.; Lin, Y.; Zheng, Z.Y.; Lin, C.C.; Zhan, X.B.; Shen, Y.Q. Improvement of the CuZn-superoxide dismutase enzyme activity and stability as a therapeutic agent by modification with polysialic acids (2010), Biotechnol. Lett., 32, 1939-1945.
[Zhang 2011] Zhang, L.Q.; Guo, F.X.; Xian, H.Q.; Wang, X.J.; Li, A.N.; Li, D.C. Expression of a novel thermostable Cu, Zn-superoxide dismutase from Chaetomium thermophilum in Pichia pastoris and its antioxidant properties (2011), Biotechnol. Lett., 33, 1127-1132.
[Xie 2010] Xie, X.; Ying, S.; Feng, M. Characterization of a new Cu/Zn-superoxide dismutase from Beauveria bassiana and two site-directed mutations crucial to its antioxidation activity without chaperon (2010), Enzyme Microb. Technol., 46, 217-222.
[Wawrzykowski 2011] Wawrzykowski, J.; Kankofer, M. Changes in activity during storage and characteristics of superoxide dismutase from hen eggs (Gallus gallus domesticus) (2011), Eur. Food Res. Technol., 232, 479-484.
[Liu 2011] Liu, J.; Yin, M.; Zhu, H.; Lu, J.; Cui, Z. Purification and characterization of a hyperthermostable Mn-superoxide dismutase from Thermus thermophilus HB27 (2011), Extremophiles, 15, 221-226.
[Nakamura 2011] Nakamura, T.; Torikai, K.; Uegaki, K.; Morita, J.; Machida, K.; Suzuki, A.; Kawata, Y. Crystal structure of the cambialistic superoxide dismutase from Aeropyrum pernix K1 - insights into the enzyme mechanism and stability (2011), FEBS J., 278, 598-609.
[Xu 2010] Xu, H.H.; Ma, H.; Hu, B.Q.; Lowrie, D.B.; Fan, X.Y.; Wen, C.G. Molecular cloning, identification and functional characterization of a novel intracellular Cu-Zn superoxide dismutase from the freshwater mussel Cristaria plicata (2010), Fish Shellfish Immunol., 29, 615-622.
[Inarrea 2011] Inarrea, P.; Casanova, A.; Alava, M.A.; Iturralde, M.; Cadenas, E. Melatonin and steroid hormones activate intermembrane Cu,Zn-superoxide dismutase by means of mitochondrial cytochrome P450 (2011), Free Radic. Biol. Med., 50, 1575-1581.
[De Vendittis 2010] De Vendittis, A.; Amato, M.; Mickniewicz, A.; Parlato, G.; De Angelis, A.; Castellano, I.; Rullo, R.; Riccitiello, F.; Rengo, S.; Masullo, M.; De Vendittis, E. Regulation of the properties of superoxide dismutase from the dental pathogenic microorganism Streptococcus mutans by iron- and manganese-bound co-factor (2010), Mol. Biosyst., 6, 1973-1982.
[Li 2010b] Li, A.H.; Na, B.K.; Ahn, S.K.; Cho, S.H.; Pak, J.H.; Park, Y.K.; Kim, T.S. Functional expression and characterization of a cytosolic copper/zinc-superoxide dismutase of Spirometra erinacei (2010), Parasitol. Res., 106, 627-635.
[Whittaker 2000] Whittaker, M.M.; Whittaker, J.W. Recombinant superoxide dismutase from a hyperthermophilic archaeon, Pyrobaculum aerophilium (2000), J. Biol. Inorg. Chem., 5, 402-408.
[Slutskaya 2012] Slutskaya, E.S.; Bezsudnova, E.Y.; Mardanov, A.V.; Safenkova, I.V.; Kleimenov, S.Y.; Chebotareva, N.A.; Gumerov, V.M.; Ravin, N.V.; Skryabin, K.G.; Popov, V.O. Iron-dependent superoxide dismutase from novel thermoacidophilic crenarchaeon Acidilobus saccharovorans: from gene to active enzyme (2012), Biochemistry (Moscow), 77, 1368-1376.
[Ou-Yang 2013] Ou-Yang, C.; Cai, F.; Gao, S.; Niu, B.; Wang, S.; Chen, F. Cloning, overexpression, purification, and characterization of a new iron superoxide dismutase from Jatropha curcas (2013), Biotechnol. Appl. Biochem., 59, 338-345.
[Madanala 2011] Madanala, R.; Gupta, V.; Deeba, F.; Upadhyay, S.K.; Pandey, V.; Singh, P.K.; Tuli, R. A highly stable Cu/Zn superoxide dismutase from Withania somnifera plant: gene cloning, expression and characterization of the recombinant protein (2011), Biotechnol. Lett., 33, 2057-2063.
[Li 2014] Li, W.; Wang, H.; Chen, Z.; Ye, Q.; Tian, Y.; Xu, X.; Huang, Z.; Li, P.; Tan, X. Probing the metal specificity mechanism of superoxide dismutase from human pathogen Clostridium difficile (2014), Chem. Commun. (Camb. ), 50, 584-586.
[Anju 2013] Anju, A.; Jeswin, J.; Thomas, P.C.; Paulton, M.P.; Vijayan, K.K. Molecular cloning, characterization and expression analysis of cytoplasmic Cu/Zn-superoxide dismutase (SOD) from pearl oyster Pinctada fucata (2013), Fish Shellfish Immunol., 34, 946-950.
[Mahanty 2012] Mahanty, S.; Kaul, T.; Pandey, P.; Reddy, R.A.; Mallikarjuna, G.; Reddy, C.S.; Sopory, S.K.; Reddy, M.K. Biochemical and molecular analyses of copper-zinc superoxide dismutase from a C4 plant Pennisetum glaucum reveals an adaptive role in response to oxidative stress (2012), Gene, 505, 309-317.
[Asthir 2011] Asthir, B.; Koundal, A.; Bains, N.S. Kinetic properties of cell wall bound superoxide dismutase in leaves of wheat (Triticum aestivum L.) following stripe rust (Puccinia striiformis) infection (2011), Indian J. Biochem. Biophys., 48, 341-345.
[Amo 2003] Amo, T.; Atomi, H.; Imanaka, T. Biochemical properties and regulated gene expression of the superoxide dismutase from the facultatively aerobic hyperthermophile Pyrobaculum calidifontis (2003), J. Bacteriol., 185, 6340-6347.
[Yamano 1999b] Yamano, S.; Sako, Y.; Nomura, N.; Maruyama, T. A cambialistic SOD in a strictly aerobic hyperthermophilic archaeon, Aeropyrum pernix (1999), J. Biochem., 126, 218-225.
[Colinet 2011] Colinet, D.; Cazes, D.; Belghazi, M.; Gatti, J.L.; Poirie, M. Extracellular superoxide dismutase in insects: characterization, function, and interspecific variation in parasitoid wasp venom (2011), J. Biol. Chem., 286, 40110-40121.
[Lee 2011] Lee, H.J.; Kwon, H.W.; Koh, J.U.; Lee, D.K.; Moon, J.Y.; Kong, K.H. An efficient method for the expression and reconstitution of thermostable Mn/Fe superoxide dismutase from Aeropyrum pernix K1 (2011), J. Microbiol. Biotechnol., 20, 727-731.
[Nam 2011] Nam, J.S.; Yoon, J.H.; Lee, H.I.; Kim, S.W.; Ro, Y.T. Molecular cloning, purification, and characterization of a superoxide dismutase from a fast-growing Mycobacterium sp. strain JC1 DSM 3803 (2011), J. Microbiol., 49, 399-406.
[Cho 2012] Cho, M.H.; Shin, Y.W.; Chun, J.H.; Hong, K.J.; Na, B.K.; Rhie, G.E.; Seong, B.L.; Yoo, C.K. Expression and characterization of an iron-containing superoxide dismutase from Burkholderia pseudomallei (2012), J. Microbiol., 50, 1029-1033.
[Mandelli 2013] Mandelli, F.; Franco Cairo, J.P.; Citadini, A.P.; Buechli, F.; Alvarez, T.M.; Oliveira, R.J.; Leite, V.B.; Paes Leme, A.F.; Mercadante, A.Z.; Squina, F.M. The characterization of a thermostable and cambialistic superoxide dismutase from Thermus filiformis (2013), Lett. Appl. Microbiol., 57, 40-46.
[Gao 2012] Gao, X.; He, C.; Liu, H.; Li, H.; Zhu, D.; Cai, S.; Xia, Y.; Wang, Y.; Yu, Z. Intracellular Cu/Zn superoxide dismutase (Cu/Zn-SOD) from hard clam Meretrix meretrix: its cDNA cloning, mRNA expression and enzyme activity (2012), Mol. Biol. Rep., 39, 10713-10722.
[Dhar 2013] Dhar, M.S.; Gupta, V.; Virdi, J.S. Detection, distribution and characterization of novel superoxide dismutases from Yersinia enterocolitica Biovar 1A (2013), PLoS ONE, 8, e63919.
[Niyomploy 2013] Niyomploy, P.; Boonsombat, R.; Karnchanatat, A.; Sangvanich, P. A superoxide dismutase purified from the roots from Stemona tuberosa (2013), Prep. Biochem. Biotechnol., 12, 663-679.
[Wang 2013] Wang, F.; Wu, Q.; Zhang, Z.; Chen, S.; Zhou, R. Cloning, expression, and characterization of iron superoxide dismutase in Sonneratia alba, a highly salt tolerant mangrove tree (2013), Protein J., 32, 259-265.
[Chao 2013] Chao, O.Y.; Gao, S.; Cai, F.; Chung, T.W.; Wang, S.H.; Chen, F. Cloning, expression, and purification of a Cu/Zn superoxide dismutase from Jatropha curcas (2013), Z. Naturforsch. C, 68, 60-69.
[Rojas-Contreras 2015] Rojas-Contreras, J.A.; de la Rosa, A.P.; De Leon-Rodriguez, A. Expression and characterization of a recombinant psychrophilic Cu/Zn superoxide dismutase from Deschampsia antarctica E. Desv. [Poaceae] (2015), Appl. Biochem. Biotechnol., 175, 3287-3296 .
[Montero-Moran 2015] Montero-Moran, G.M.; Sampedro, J.G.; Saab-Rincon, G.; Cervantes-Gonzalez, M.A.; Huerta-Ocampo, J.A.; De Leon-Rodriguez, A.; Barba de la Rosa, A.P. Biochemical and molecular characterization of a novel Cu/Zn superoxide dismutase from Amaranthus hypochondriacus L. an intrinsically disordered protein (2015), Appl. Biochem. Biotechnol., 176, 2328-2345 .
[Wang 2016a] Wang, W.; Xia, M.X.; Chen, J.; Yuan, R.; Deng, F.N.; Shen, F.F. Gene expression characteristics and regulation mechanisms of superoxide dismutase and its physiological roles in plants under stress (2016), Biochemistry (Moscow), 81, 465-480 .
[Ben Khaled 2014] Ben Khaled, H.; Ktari, N.; Siala, R.; Hmidet, N.; Bayoudh, A.; Nasri, M.; Ghorbel, S. A heat-stable Cu/Zn superoxide dismutase from the viscera of sardinelle (Sardinella aurita) purification and biochemical characterization (2014), Biologia (Poland), 69, 1770-1776 .
[Lukas 2014] Lukas, T.J.; Schiltz, G.E.; Arrat, H.; Scheidt, K.; Siddique, T. Discovery of 1,3,4-oxidiazole scaffold compounds as inhibitors of superoxide dismutase expression (2014), Bioorg. Med. Chem. Lett., 24, 1532-1537 .
[Li 2017] Li, M.; Guo, S.; Li, X.; Wang, Q.; Zhu, L.; Yin, C.; Wang, W. Engineering a highly thermostable and stress tolerant superoxide dismutase by N-terminal modification and metal incorporation (2017), Biotechnol. Bioprocess Eng., 22, 725-733 .
[Tuteja 2015] Tuteja, N.; Mishra, P.; Yadav, S.; Tajrishi, M.; Baral, S.; Sabat, S.C. Heterologous expression and biochemical characterization of a highly active and stable chloroplastic CuZn-superoxide dismutase from Pisum sativum (2015), BMC Biotechnol., 15, 3-3 .
[Brennan 2015] Brennan, R.E.; Kiss, K.; Baalman, R.; Samuel, J.E. Cloning, expression, and characterization of a Coxiella burnetii Cu/Zn superoxide dismutase (2015), BMC Microbiol., 15, 99 .
[Umasuthan 2014] Umasuthan, N.; Bathige, S.D.; Thulasitha, W.S.; Qiang, W.; Lim, B.S.; Lee, J. Characterization of rock bream (Oplegnathus fasciatus) cytosolic Cu/Zn superoxide dismutase in terms of molecular structure, genomic arrangement, stress-induced mRNA expression and antioxidant function (2014), Comp. Biochem. Physiol. B, 176, 18-33 .
[Longoni 2014] Longoni, S.S.; Marin, C.; Sanchez-Moreno, M. Excreted Leishmania peruviana and Leishmania amazonensis iron-superoxide dismutase purification specific antibody detection in Colombian patients with cutaneous leishmaniasis (2014), Free Radic. Biol. Med., 69, 26-34 .
[Abrashev 2016] Abrashev, R.; Feller, G.; Kostadinova, N.; Krumova, E.; Alexieva, Z.; Gerginova, M.; Spasova, B.; Miteva-Staleva, J.; Vassilev, S.; Angelova, M. Production, purification, and characterization of a novel cold-active superoxide dismutase from the Antarctic strain Aspergillus glaucus 363 (2016), Fungal Biol., 120, 679-689 .
[Rasheed 2014] Rasheed, Z.; Alzolibani, A.A.; Al-Shobaili, H.A.; Saif, G.B.; Al Robaee, A.A. Biochemical and immunological studies on erythrocytes superoxide dismutase modified by nitric oxide in patients with alopecia areata implications in alopecia patchy persistent and alopecia universalis (2014), Immunol. Lett., 160, 50-57 .
[Zeinali 2017] Zeinali, F.; Homaei, A.; Kamrani, E. Identification and kinetic characterization of a novel superoxide dismutase from Avicennia marina an antioxidant enzyme with unique features (2017), Int. J. Biol. Macromol., 105, 1556-1562 .
[Zeinali 2015] Zeinali, F.; Homaei, A.; Kamrani, E. Sources of marine superoxide dismutases characteristics and applications (2015), Int. J. Biol. Macromol., 79, 627-637 .
[Yang 2015] Yang, E.; Yi, S.; Bai, F.; Niu, D.; Zhong, J.; Wu, Q.; Chen, S.; Zhou, R.; Wang, F. Cloning, characterization and expression pattern analysis of a cytosolic copper/zinc superoxide dismutase (SaCSD1) in a highly salt tolerant mangrove (Sonneratia alba) (2015), Int. J. Mol. Sci., 17, E4 .
[Liu 2015] Liu, Y.C.; Lee, M.R.; Chen, C.J.; Lin, Y.C.; Ho, H.C. Purification of Cu/Zn superoxide dismutase from Piper betle leaf and its characterization in the oral cavity (2015), J. Agric. Food Chem., 63, 2225-2232 .
[Wang 2016b] Wang, Q.F.; Wang, Y.F.; Hou, Y.H.; Shi, Y.L.; Han, H.; Miao, M.; Wu, Y.Y.; Liu, Y.P.; Yue, X.N.; Li, Y.J. Cloning, expression and biochemical characterization of recombinant superoxide dismutase from Antarctic psychrophilic bacterium Pseudoalteromonas sp. ANT506 (2016), J. Basic Microbiol., 56, 753-761 .
[Kan 2017] Kan, G.; Wen, H.; Wang, X.; Zhou, T.; Shi, C. Cloning and characterization of iron-superoxide dismutase in Antarctic yeast strain Rhodotorula mucilaginosa AN5 (2017), J. Basic Microbiol., 57, 680-690 .
[Shrestha 2016] Shrestha, P.; Yun, J.H.; Kim, W.T.; Kim, T.Y.; Lee, W. Cloning, purification, and characterization of recombinant human extracellular superoxide dismutase in SF9 insect cells (2016), Mol. Cells, 39, 242-249 .
[Niyomploy 2014] Niyomploy, P.; Boonsombat, R.; Karnchanatat, A.; Sangvanich, P. A superoxide dismutase purified from the roots from Stemona tuberosa (2014), Prep. Biochem. Biotechnol., 44, 663-679 .
[Li 2016c] Li, H.; Feng, Z.; Sun, Y.; Ning, S.; Zhou, W.; Liu, A.; Pan, F.; Zhao, X.; Zhu, H.; Lu, J. Engineering a thermostable iron superoxide dismutase based on manganese superoxide dismutase from Thermus thermophilus (2016), Process Biochem., 51, 39-47 .
[Gu 2014] Gu, W.; Chen, J.; Hou, L.; Huang, Y.; Xia, S.; Meng, Q.; Wang, W. The superoxide dismutase from red claw crayfish, Cherax quadricarinatus molecular cloning and characterization analysis (2014), Zool. Sci., 31, 725-734 .